Curated chemical-gene interactions, Comparative Toxicogenomics Database
Organism: organism not stated

Interactions in context:
- the compound binds to and results in decreased activity of DRD4 protein (PMID 15007532)

Compound: 2-(4-(4-chlorophenyl)piperazin-1-ylmethyl)pyrazolo(1,5-a)-pyridine (MeSH C477900)
